Reaction: PMF (MNXM01) [side 1] + D-threonine (MNXM2514) [side 1] = PMF (MNXM01) [side 2] + D-threonine (MNXM2514) [side 2]
Mass and charge balanced. Transport between compartments.
Compounds:
- PMF (MNXM01; mnx:PMF), H, charge 1, SMILES [H+]
- D-threonine (MNXM2514; chebi:57757), C4H9NO3, charge 0, SMILES C[C@H](O)[C@@H]([NH3+])C(=O)[O-]

The same reaction in each source database:
- ModelSEED: H+ [outside] + D-Threonine [outside] = H+ [inside] + D-Threonine [inside]

Names: D-Threonine transport via proton symport

Source identifiers: ModelSEED rxn12521
MetaNetX MNXR137046
